Regulon: carR regulon
Species: Pseudomonas aeruginosa PAO1
Database: Gene Ontology annotations (UniProt)
Regulator gene: Q9I0I1, two-component response regulator

Targets (2):
- PA0327 (Q9I6G4), hypothetical protein: target of regulation of DNA-templated transcription, mutant phenotype, during or as part of response to calcium ion, PMID 26755627; target of regulation of DNA-templated transcription, mutant phenotype, during or as part of response to calcium ion, PMID 33674436
- PA0320 (Q9I6H1), hypothetical protein: target of regulation of DNA-templated transcription, mutant phenotype, during or as part of response to calcium ion, PMID 26755627
